Organism: Homo sapiens

Components:
1. RIC1 (Guanine nucleotide exchange factor subunit RIC1, UniProt Q4ADV7)
2. RGP1 (RAB6A-GEF complex partner protein 2, UniProt Q92546)

Disease: Catifa syndrome: An autosomal recessive disorder characterized by global developmental delay, intellectual disability, and behavioral abnormalities with mild to severe attention deficit-hyperactivity disorder. Motor, speech and cognitive deficits range from mild to severe. Patients show craniofacial dysmorphism including elongated face, short, broad upturned nose with anteverted nares and long philtrum. Additional clinical features are cleft lip/palate, tooth abnormalities, and visual impairment due to cataract, strabismus and poor visual tracking [MONDO:0032901]
Reactome: R-HSA-8847862
hu.MAP: huMAP3_06795.1
Evidence: biological system reconstruction evidence based on inference from background scientific knowledge used in manual assertion (ECO:0005547)
References: PMID 23091056

Complex: RIC1-RGP1 guanyl-nucleotide exchange factor complex
Complex Portal accession: CPX-25521
Also called: RIC1-RGP1 guanine nucleotide exchange factor complex

Guanine nucleotide exchange factor recruited by RAB33B (Q9H082) to the Golgi membrane to function as a GEF for RAB6A (P20340) activation by exchanging bound GDP for free GTP.

Gene Ontology: Ric1-Rgp1 guanyl-nucleotide exchange factor complex (GO:0034066); guanyl-nucleotide exchange factor activity (GO:0005085)